GSK3B: innate immunity interactions
Curated in InnateDB. Organism: Homo sapiens.

AKT1 interacts with GSK3B (phosphorylation reaction). in-gel kinase assay, epithelial cell, breast adenocarcinoma cell line, PMID 17693255
AKT2 physically interacts with GSK3B (physical interaction). x-ray crystallography, PMID 12434148
APC physically interacts with GSK3B (physical interaction). anti tag coimmunoprecipitation, epithelial cell, colorectal adenocarcinoma cell line, PMID 8638126; coimmunoprecipitation, epithelial cell, colorectal adenocarcinoma cell line, PMID 8638126
CTNNB1 physically interacts with GSK3B (physical interaction). coimmunoprecipitation, epithelial cell, colorectal adenocarcinoma cell line, PMID 8638126; enzymatic study, PMID 10330181; enzymatic study, PMID 10074433; enzymatic study, PMID 19061640; enzymatic study, PMID 16039586; enzymatic study, PMID 19107203; enzymatic study, PMID 24451375; unspecified method, PMID 16039586; unspecified method, PMID 15829978
Complex of 3 interactors (physical association). anti tag coimmunoprecipitation, embryonic kidney cell line, PMID 12941796
Complex of 3 interactors (physical association). anti tag coimmunoprecipitation, epithelial cell, colorectal adenocarcinoma cell line, PMID 8638126
Complex of 3 interactors (physical association). coimmunoprecipitation, epithelial cell, cervical cancer cell line, PMID 11533658
Complex of 5 interactors (physical association). coimmunoprecipitation, epithelial cell, cervical cancer cell line, PMID 17139249
ELAVL1 interacts with GSK3B (physical association; GSK3B rna). coimmunoprecipitation, epithelial cell, cervical cancer cell line, PMID 15257295
GSK3B interacts with BICD1 (physical association). anti tag coimmunoprecipitation, PMID 17139249; two hybrid array, PMID 17139249; anti bait coimmunoprecipitation, PMID 17139249; coimmunoprecipitation, epithelial cell, cervical cancer cell line, PMID 17139249
GSK3B interacts with CTNNB1 (physical association). anti bait coimmunoprecipitation, PMID 17318191; coimmunoprecipitation, epithelial cell, mammary epithelial cell line, PMID 11154277; anti bait coimmunoprecipitation, pulmonary artery smooth muscle cell line, PMID 18952601; affinity chromatography technology, PMID 11251183; affinity chromatography technology, PMID 11835406; affinity chromatography technology, PMID 10228155; affinity chromatography technology, PMID 19576224; proximity ligation assay, PMID 25241761; anti tag coimmunoprecipitation, PMID 8638126; anti bait coimmunoprecipitation, PMID 8638126; affinity chromatography technology, PMID 23602568
GSK3B interacts with MAPT (physical association). anti tag coimmunoprecipitation, kidney cell line, PMID 15073173; affinity chromatography technology, PMID 22965877
GSK3B interacts with MCL1 (physical association). coimmunoprecipitation, epithelial cell, breast adenocarcinoma cell line, PMID 17387146
GSK3B interacts with MUC1 (phosphorylation; GSK3B as enzyme). protein kinase assay, PMID 9819408
GSK3B interacts with Map3k4 (physical association). anti tag coimmunoprecipitation, fibroblast, kidney cell line, PMID 17726008
GSK3B interacts with TSC1 (physical association). coimmunoprecipitation, kidney cell line, PMID 15972957; affinity chromatography technology, PMID 12511557
GSK3B interacts with VEGFA (transcriptional regulation; VEGFA dna). chromatin immunoprecipitation assay, pulmonary artery smooth muscle cell line, PMID 18952601
GSK3B interacts with ZFPM1 (physical association). coimmunoprecipitation, epithelial cell, embryonic kidney cell line, PMID 21988832; affinity chromatography technology, PMID 21988832
GSK3B physically interacts with FRAT2 (physical interaction). anti tag coimmunoprecipitation, kidney cell line, PMID 15522877
GSK3B physically interacts with GSK3B (physical interaction). x-ray crystallography, PMID 11440715; enzymatic study, PMID 11835406; x-ray crystallography, PMID 14529625; x-ray crystallography, PMID 12928438; x-ray crystallography, PMID 11053853; x-ray crystallography, PMID 11427888; enzymatic study, PMID 21985244; unspecified method, PMID 16039586
GSK3B physically interacts with MUC1 (physical interaction). coimmunoprecipitation, epithelial cell, breast cancer cell line, PMID 11152665; pull down, PMID 11152665; pull down, PMID 9819408
NFKB1 interacts with GSK3B (physical association). coimmunoprecipitation, kidney cell line, PMID 11425860
NIN physically interacts with GSK3B (physical interaction). two hybrid, PMID 11004522
NOTCH1 interacts with GSK3B (physical association). anti bait coimmunoprecipitation, mononuclear cell, peripheral blood, PMID 27206767
PIN1 interacts with GSK3B (physical association). coimmunoprecipitation, epithelial cell, brain cancer cell line, PMID 22184106
Phosphorylation of Axin1 by GSK3B (phosphorylation; GSK3B as enzyme, Axin1 as enzyme target). in-gel kinase assay, PMID 10581160
Phosphorylation of NFKB1 by GSK3B (phosphorylation reaction; GSK3B as enzyme, NFKB1 as enzyme target). in-gel kinase assay, kidney cell line, PMID 11425860
Phosphorylation of APC by GSK3B (phosphorylation; GSK3B as enzyme, APC as enzyme target). protein kinase assay, PMID 8638126
Phosphorylation of GSK3B by AKT1 (phosphorylation; GSK3B as enzyme target, AKT1 as enzyme). protein kinase assay, PMID 16282323; in-gel kinase assay, PMID 16282323
Phosphorylation of MAPT by GSK3B (phosphorylation; GSK3B as enzyme, MAPT as enzyme target). coimmunoprecipitation, kidney cell line, PMID 15522877; protein kinase assay, PMID 17078951
Phosphorylation of NIN by GSK3B (phosphorylation; GSK3B as enzyme, NIN as enzyme target). protein kinase assay, PMID 15147888
Phosphorylation of FRAT2 by GSK3B (phosphorylation; GSK3B as enzyme, FRAT2 as enzyme target). protein kinase assay, PMID 15522877
Phosphorylation of TSC2 by GSK3B (phosphorylation; GSK3B as enzyme, TSC2 as enzyme target). in-gel kinase assay, kidney cell line, PMID 16959574
SMAD2 interacts with GSK3B (physical association). anti bait coimmunoprecipitation, pulmonary artery smooth muscle cell line, PMID 18952601
TSC2 interacts with GSK3B (physical association). coimmunoprecipitation, kidney cell line, PMID 12511557; coimmunoprecipitation, kidney cell line, PMID 15972957; affinity chromatography technology, PMID 12511557
YWHAZ interacts with GSK3B (physical association). pull down, kidney cell line, PMID 15073173; anti tag coimmunoprecipitation, kidney cell line, PMID 15073173